RbsR - Lactobacillaceae
Lactobacillaceae, RegPrecise 3

Biological process: Ribose utilization
Effector: Ribose
Regulator family: LacI
Regulator type: Transcription factor
Regulation mode: repressor
Genomes: Leuconostoc mesenteroides subsp. mesenteroides ATCC 8293 (2 genes); Oenococcus oeni PSU-1 (4 genes); Lactobacillus plantarum WCFS1 (3 genes); Pediococcus pentosaceus ATCC 25745 (3 genes); Lactobacillus sakei subsp. sakei 23K (4 genes); Lactobacillus casei ATCC 334 (5 genes); Lactobacillus fermentum IFO 3956 (5 genes); Lactobacillus brevis ATCC 367 (3 genes); Lactobacillus reuteri JCM 1112 (2 genes); Lactobacillus rhamnosus GG (2 genes)
Most common sites: TTAGTAAAACGTTTAACCAA, TAAGTAAAACGTTTTACCTA, TGTTGTAAACGTTTTAAGAA, TTAGTAAAGCGTTTTACTTA, TTATTAAAACGTTTTCATAA, TTCATAAAACGTTTTAATAA

Regulated gene orthologs, most conserved first:
- rbsK (Ribokinase (EC 2.7.1.15)): 9 of 10 genomes (LEUM_0794, OEOE_1612, lp_3660, PEPE_1699, LSA0202, LAF_1738, LVIS_1421, LAR_1218, LGG_00373)
- rbsR (Transcriptional repressor of ribose utilization, LacI family): 7 of 10 genomes (LEUM_0795, OEOE_0146, LSA0203, LSEI_0306, LAF_1343, LAR_1219, LGG_00372)
- rbsD (D-ribose pyranase (D-ribose mutarotase) (EC 5.5.1.n1)): 7 of 10 genomes (OEOE_1613, lp_3659, PEPE_1698, LSA0201, LSEI_0307, LAF_1737, LVIS_1589)
- rbsP (Predicted ribose permease): 3 of 10 genomes (OEOE_1614, LAF_1736, LVIS_1588)
- rbsU (Putative ribose uptake protein RbsU, GRP transporter family (TC 2.A.7.5)): 3 of 10 genomes (lp_3658, PEPE_1697, LSA0200)
- rbsA (Ribose ABC transport system, ATP-binding protein RbsA (TC 3.A.1.2.1)): 1 of 10 genomes (LSEI_0308)
- rbsC (Ribose ABC transport system, permease protein RbsC (TC 3.A.1.2.1)): 1 of 10 genomes (LSEI_0309)
- rbsB (Ribose ABC transport system, periplasmic ribose-binding protein RbsB (TC 3.A.1.2.1)): 1 of 10 genomes (LSEI_0310)
